# FN1 mutation
KEGG variant 2335v1, Homo sapiens
Type: Loss of function
Gene: FN1  fibronectin 1

[Variations]
* mutations; OmimVar: 135600

[Networks]
* Cytoskeleton in muscle cells (nt06539)

[Diseases]
* Glomerulopathy with fibronectin deposits (H01260)
* Spondylometaphyseal dysplasia (H02185)

[References]
* Castelletti F et al. Mutations in FN1 cause glomerulopathy with fibronectin deposits. Proc Natl Acad Sci U S A 105:2538-43 (2008) doi:10.1073/pnas.0707730105
* Lee CS et al. Mutations in Fibronectin Cause a Subtype of Spondylometaphyseal Dysplasia with "Corner Fractures". Am J Hum Genet 101:815-823 (2017) doi:10.1016/j.ajhg.2017.09.019
